4-aminobutyrate degradation

Organism: Saccharomyces cerevisiae S288C
Source: YeastPathways SGD 22.5

Identifier: YEAST-4AMINOBUTMETAB-PWY
Pathway class: 4-Aminobutanoate Degradation
References: PMID 3888627

Summary:
The non-protein amino acid gamma-aminobutyrate (GABA) plays an important role in mammalian neurotransmission, plant development, and in S.cerevisiae, nitrogen utilization and oxidative stress tolerance [PMID 11031268], [PMID 3888627]. In yeast, GABA accumulation occurs either through permease-mediated uptake by Uga4p, Put4p, and Gap1p, or it is produced intracellularly via glutamate degradation by the glutamate decarboxylase Gad1p [PMID 11031268], [PMID 3888627]. The presence of GABA causes an increase in expression of the genes UGA1 and UGA2, which encode the enzymes responsible for degrading GABA into succinate [PMID 3888627]. This GABA-induced upregulation is mediated by the transcriptional activators Uga3p and Uga35p/Dal81p [PMID 2653828]. These transcription factors bind to upstream activation sites in the promoters of GABA-regulated genes known as the UAS-GABA [PMID 12235130], [PMID 2653828]. Levels of UGA2 transcript are also upregulated under conditions of oxidative stress [PMID 11031268]. S.cerevisiae cells in which GABA degradation is blocked are more sensitive to oxidative stress and can no longer grow on GABA as their sole nitrogen source [PMID 11031268], [PMID 3888627].

Steps:
1. 2-oxoglutarate + 4-aminobutanoate => L-glutamate + succinate semialdehyde (EC 2.6.1.19; GABATRANSAM-RXN)
   enzyme: gamma-aminobutyrate transaminase, encoded by UGA1 (YGR019W); cofactors: pyridoxal 5'-phosphate; evidence: experimental, PMID 3888627, 17355287
2. succinate semialdehyde + NAD(P)+ + H2O => NAD(P)H + succinate + 2 H+ (EC 1.2.1.16; RXN0-5293)
   enzyme: succinate semialdehyde dehydrogenase, encoded by UGA2 (YBR006W); Km NAD(P)+ 450 µM, succinate semialdehyde 17 µM; evidence: experimental, PMID 3888627

Genes (2): UGA1, UGA2
